Pathway figure: Two branches of UPR signaling pathway in plants
Paper: The Unfolded Protein Response Supports Plant Development and Defense as well as Responses to Abiotic Stress. Yan Bao, et al. Front Plant Sci. 2017;8:344. PMC5350557, F1

Caption: Two branches of UPR signaling pathway in plants. One branch involves the dual protein kinase and ribonuclease, IRE1, which splices bZIP60 mRNA when activated. The other branch is mediated by two ER membrane-anchored transcription factors, bZIP17 and bZIP28. Different stresses interfere with protein folding in the ER, leading to an accumulation of unfolded or misfolded proteins in the ER, activating the UPR. The splicing of bZIP60(u) mRNA introduces a frameshift, such that the resultant spliced form bZIP60(s) mRNA is translated into a transcription factor targeted to the nucleus. ER stress also provokes the mobilization of the membrane-anchored transcription factors from ER to Golgi, where they are processed to bZIP17(p) and bZIP28(p) by Golgi resident S1P and S2P proteases, releasing their cytosolic transcription factor domains. The factors from both branches are targeted to the nucleus, and either homodimerize or heterodimerize to bind to the promoters and regulate the expression of stress response genes. Based on .
